A compound

Properties
Formula: C7H14O6
Exact mass: 194.079
Mol weight: 194.1825

This compound is O-Methyl-scyllo-inositol.
KEGG compound C05163
Also called: 1-O-Methyl-scyllo-inositol

Cross-references
PubChem: 7579
NIKKAJI: J2.172.259F
